MNXR134756: reaction in the MetaNetX namespace

Reaction: 1,4-dichlorobenzene + chloride = chlorobenzene
Not balanced or not checked.

The same reaction in each source database:
- ModelSEED rxn04665: Cl- + p-Dichlorobenzene = Chlorobenzene
